Text mining of the figure suggests these Homo sapiens genes: CLDN7, FHL2, APC, CTNNB1, LEF1, EPCAM, NANOG, SOX2, MYC

Caption: Figure 1. Proposed cross-talk between EpCAM signaling and the Wnt pathway. Activation of the frizzled receptor by members of the Wnt family of ligands induces the inhibition of GSK3β and the subsequent stabilization of β-catenin. Upon nuclear translocation, β-catenin controls Lef-1 dependent transcription. EpICD interacts with the very same components to form a nuclear complex comprised of β-catenin, FHL2 and Lef-1. This nuclear complex is licensed to bind promoters of genes involved in cell cycle regulation and stemness. Further research would be necessary to describe in-depth the mechanism of transcriptional regulation of Nanog, Oct4, Klf4 and Sox2 by EpCAM. The actual composition of EpICD nuclear complexes recruited to the promoters of stemness genes are unexplored until now.
Paper: EpCAM and its potential role in tumor-initiating cells. Sannia Imrich, et al. Cell Adh Migr. 2012 Jan 1;6(1):30-38. PMC3364135, F1
Pathway figure: EpCAM and its potential role in tumor-initiating cells
